Organism: Rattus norvegicus (Rat)

Sub-pathway: dopamine from L-tyrosine
Step 1 of 2: Tyrosine 3-monooxygenase, gene Th, UniProt P04177, EC 1.14.16.2
  (6R)-L-erythro-5,6,7,8-tetrahydrobiopterin + L-tyrosine + O2 => (4aS,6R)-4a-hydroxy-L-erythro-5,6,7,8-tetrahydrobiopterin + L-dopa [RHEA:18201] PMID:10933781, PMID:11922614
  Cofactors: Fe(2+)
  Regulation: Inhibited in feedback fashion by the catecholamine neurotransmitters, especially by dopamine in competition with tetrahydrobiopterin. Phosphorylation of several Ser/Thr residues in the N-terminus regulates the catalytic activity. Ser-31 and Ser-40 are readily phosphorylated to activate the catalytic activity. A cysteine modification induced by N-ethylmaleimide (NEM), inhibits tyrosine 3-monooxygenase activity through the modification of the Cys-177.
  Location: Cytoplasm, perinuclear region. Nucleus. Cell projection, axon. Cytoplasm. Cytoplasmic vesicle, secretory vesicle, synaptic vesicle
  Function: Catalyzes the conversion of L-tyrosine to L-dihydroxyphenylalanine (L-Dopa), the rate-limiting step in the biosynthesis of catecholamines, dopamine, noradrenaline, and adrenaline. Uses tetrahydrobiopterin and molecular oxygen to convert tyrosine to L-Dopa (By similarity). In addition to tyrosine, is able to catalyze the hydroxylation of phenylalanine and tryptophan but with lower specificity (PubMed:10933781, PubMed:11922614). Positively regulates the regression of retinal hyaloid vessels during postnatal development (By similarity).
  Evidence for the pathway: by similarity
Step 2 of 2: Aromatic-L-amino-acid decarboxylase, gene Ddc, UniProt P14173, EC 4.1.1.28
  L-dopa + H(+) => dopamine + CO2 [RHEA:12272] PMID:11358515, PMID:8889823
  5-hydroxy-L-tryptophan + H(+) => serotonin + CO2 [RHEA:18533] PMID:11358515, PMID:8889823
  Cofactors: pyridoxal 5'-phosphate
  Function: Catalyzes the decarboxylation of L-3,4-dihydroxyphenylalanine (DOPA) to dopamine and L-5-hydroxytryptophan to serotonin.
  Evidence for the pathway: experimental (PMID:11358515, PMID:8889823)

Pathway: dopamine biosynthesis (catecholamine biosynthesis) in Rattus norvegicus (Rat).
